Pantothenate and CoA biosynthesis - Homo sapiens (human)
KEGG pathway hsa00770
Organism: Homo sapiens (human) (Eukaryotes > Animals > Mammals > Primates)
Class: Metabolism > Metabolism of cofactors and vitamins

## Coenzyme A biosynthesis, pantothenate => CoA (module M00120, complete in this genome)
1. Pantothenate => D-4'-Phosphopantothenate. ATP + Pantothenate <=> ADP + D-4'-Phosphopantothenate (R03018, EC 2.7.1.33). Catalysed by type II pantothenate kinase: PANK1 (53354), PANK3 (79646), PANK2 (80025).
2. D-4'-Phosphopantothenate => (R)-4'-Phosphopantothenoyl-L-cysteine. ATP + D-4'-Phosphopantothenate + L-Cysteine <=> AMP + Diphosphate + (R)-4'-Phosphopantothenoyl-L-cysteine (R04230, EC 6.3.2.51). Catalysed by phosphopantothenate---cysteine ligase (ATP): PPCS (79717).
3. (R)-4'-Phosphopantothenoyl-L-cysteine => Pantetheine 4'-phosphate. (R)-4'-Phosphopantothenoyl-L-cysteine <=> Pantetheine 4'-phosphate + CO2 (R03269, EC 4.1.1.36). Catalysed by phosphopantothenoylcysteine decarboxylase: PPCDC (60490).
4. Pantetheine 4'-phosphate <=> Dephospho-CoA. ATP + Pantetheine 4'-phosphate <=> Diphosphate + Dephospho-CoA (R03035, EC 2.7.7.3). Catalysed by phosphopantetheine adenylyltransferase / dephospho-CoA kinase: COASY (80347).
5. Dephospho-CoA => CoA. ATP + Dephospho-CoA <=> ADP + CoA (R00130, EC 2.7.1.24). Catalysed by phosphopantetheine adenylyltransferase / dephospho-CoA kinase: COASY.

## Pyrimidine degradation, uracil => beta-alanine, thymine => 3-aminoisobutanoate (module M00046, complete in this genome)
1. Uracil <=> 5,6-Dihydrouracil. 5,6-Dihydrouracil + NADP+ <=> Uracil + NADPH + H+ (R00978, EC 1.3.1.2). Catalysed by dihydropyrimidine dehydrogenase (NADP+): DPYD (1806).
2. 5,6-Dihydrouracil => 3-Ureidopropionate. 5,6-Dihydrouracil + H2O <=> 3-Ureidopropionate (R02269, EC 3.5.2.2). Catalysed by dihydropyrimidinase: DPYS (1807).
3. 3-Ureidopropionate => beta-Alanine. 3-Ureidopropionate + H2O <=> beta-Alanine + CO2 + Ammonia (R00905, EC 3.5.1.6). Catalysed by beta-ureidopropionase: UPB1 (51733).
4. New starting compound: Thymine => (R)-5,6-Dihydrothymine. (R)-5,6-Dihydrothymine + NADP+ <=> Thymine + NADPH + H+ (R01415, EC 1.3.1.2). Catalysed by dihydropyrimidine dehydrogenase (NADP+): DPYD.
5. (R)-5,6-Dihydrothymine => (R)-3-Ureidoisobutyrate. (R)-5,6-Dihydrothymine + H2O <=> (R)-3-Ureidoisobutyrate (R03055, EC 3.5.2.2). Catalysed by dihydropyrimidinase: DPYS.
6. (R)-3-Ureidoisobutyrate => (R)-3-Amino-2-methylpropanoate. (R)-3-Ureidoisobutyrate + H2O <=> (R)-3-Amino-2-methylpropanoate + CO2 + Ammonia (R04666, EC 3.5.1.6). Catalysed by beta-ureidopropionase: UPB1.

## Further reactions
* L-Valine <=> 3-Methyl-2-oxobutanoic acid. L-Valine + 2-Oxoglutarate <=> 3-Methyl-2-oxobutanoic acid + L-Glutamate (R01214, EC 2.6.1.42). Catalysed by branched-chain amino acid aminotransferase: BCAT1 (586), BCAT2 (587).
* L-Aspartate => beta-Alanine. L-Aspartate <=> beta-Alanine + CO2 (R00489, EC 4.1.1.11). Catalysed by sulfinoalanine decarboxylase / aspartate 1-decarboxylase: GADL1 (339896), CSAD (51380).
* 3-Aminopropanal => beta-Alanine. 3-Aminopropanal + NAD+ + H2O <=> beta-Alanine + NADH + H+ (R00904, EC 1.2.1.3). Catalysed by aldehyde dehydrogenase (NAD+): ALDH2 (217), ALDH1B1 (219), ALDH3A2 (224).
* Pantetheine 4'-phosphate <=> Dephospho-CoA. Dephospho-CoA + H2O <=> Pantetheine 4'-phosphate + AMP (R03036, EC 3.6.1.9). Catalysed by ectonucleotide pyrophosphatase/phosphodiesterase family member 1/3: ENPP1 (5167), ENPP3 (5169).
* CoA + Apo-[acyl-carrier protein] => Acyl-carrier protein + Adenosine 3',5'-bisphosphate. CoA + Apo-[acyl-carrier protein] <=> Adenosine 3',5'-bisphosphate + Acyl-carrier protein (R01625, EC 2.7.8.-). Catalysed by 4'-phosphopantetheinyl transferase: AASDHPPT (60496).
* Pantetheine => Pantetheine 4'-phosphate. ATP + Pantetheine <=> ADP + Pantetheine 4'-phosphate (R02971, EC 2.7.1.33). Catalysed by type II pantothenate kinase: PANK1, PANK3, PANK2.
* Pantetheine => Pantothenate. Pantetheine + H2O <=> Pantothenate + Cysteamine (R02973, EC 3.5.1.92). Catalysed by pantetheine hydrolase: VNN2 (8875), VNN1 (8876).
* N-((R)-Pantothenoyl)-L-cysteine => (R)-4'-Phosphopantothenoyl-L-cysteine. ATP + N-((R)-Pantothenoyl)-L-cysteine <=> ADP + (R)-4'-Phosphopantothenoyl-L-cysteine (R04391, EC 2.7.1.33). Catalysed by type II pantothenate kinase: PANK1, PANK3, PANK2.

## Compounds on the reference map, across all species
CoA; Pyruvate; L-Aspartate; Adenosine 3',5'-bisphosphate; L-Cysteine; beta-Alanine; Uracil; 3-Methyl-2-oxobutanoic acid; L-Valine; Acyl-carrier protein; 5,6-Dihydrouracil; (R)-Pantoate; Spermine; Pantetheine; Pantothenate; Dephospho-CoA; 2-Dehydropantoate; (R)-4-Dehydropantoate; (R)-3,3-Dimethylmalate; Pantetheine 4'-phosphate; 3-Ureidopropionate; D-4'-Phosphopantothenate; Apo-[acyl-carrier protein]; N-((R)-Pantothenoyl)-L-cysteine; (R)-2,3-Dihydroxy-3-methylbutanoate; (R)-4'-Phosphopantothenoyl-L-cysteine; 3-Aminopropanal; Pantothenol; (S)-2-Acetolactate; (R)-4-Phosphopantoate

## Modules complete in this genome
* Pyrimidine degradation, uracil => beta-alanine, thymine => 3-aminoisobutanoate (M00046)
* Coenzyme A biosynthesis, pantothenate => CoA (M00120)

## Related pathways
* Glycolysis / Gluconeogenesis; Pyrimidine metabolism; Alanine, aspartate and glutamate metabolism; Cysteine and methionine metabolism; Arginine and proline metabolism; beta-Alanine metabolism; Propanoate metabolism
